Nicergoline Predicted Metabolism Pathway (SMP0174669, PW176347)

Organism: Homo sapiens
Category: Metabolic

Summary:
Metabolites of sildenafil are predicted with biotransformer.

Proteins:
Cytochrome P450 3A4 (CYP3A4, P08684)

Compounds and other labels in the diagram:
Liver; Nicergoline

References:
PMID 35536252, PMID 11181494, PMID 3460094, PMID 3267210